# ADD1 (adducin 1)

Organism: Homo sapiens
Source: PhosphoSitePlus regulatory sites

Modified sites with a known effect (8):
- S12 phosphorylation: SRAAVVTsPPPTTAP | function: molecular association, regulation | process: cytoskeletal reorganization | protein binding: MYO10 (induced) | note: association with mitotic spindles | PMID 24379415
- S355 phosphorylation: KYKAKSRsPGSPVGE | function: molecular association, regulation | process: cytoskeletal reorganization | protein binding: MYO10 (induced) | note: association with mitotic spindles | PMID 24379415
- T445 phosphorylation: QKQQREKtRWLNSGR | function: activity, induced; intracellular localization | process: cytoskeletal reorganization | note: Phosphorylation at T445 induced by STA2 translocated p-T445 into triton insoluble low speed fraction while p-S726 did not show any translocation of fractions.  This translocation was inhibited by Y27632.  ; phosphorylation of this site by Rho-kinase regulates membrane ruffling and cell motility. | PMID 10209029; 15910744
- T480 phosphorylation: TKEDGHRtSTSAVPN | function: activity, induced | note: phosphorylation of this site by Rho-kinase regulates membrane ruffling and cell motility. | PMID 10209029
- S481 phosphorylation: KEDGHRTsTSAVPNL | function: intracellular localization | note: localized at cell-cell borders, Ca2+ depletion, reduced or complete absence of alpha-adducin and alpha-adducin (pSer481) at cell-cell-junctions | PMID 25978380
- S716 phosphorylation: GSPGKSPsKKKKKFR | function: molecular association, regulation; intracellular localization | process: cytoskeletal reorganization | protein binding: KPNA1 (disrupted) | PMID 21736685; 9679146
- T724 phosphorylation: KKKKKFRtPSFLKKS | function: activity, induced; molecular association, regulation | process: carcinogenesis, induced; cell motility, induced; transcription, induced; cytoskeletal reorganization | protein binding: ACTN1 (disrupted) | note: Increase lamellapodia formation and cell invasion | PMID 31548578
- S726 phosphorylation: KKKFRTPsFLKKSKK | function: molecular association, regulation; intracellular localization | process: cell cycle regulation; carcinogenesis, induced; endocytosis, induced; cell motility, induced; cytoskeletal reorganization | protein binding: TPX2 (induced) | PMID 15910744; 17341583; 21736685; 23349050; 29925526; 31548578; 9679146

Protein type: Cytoskeletal; Motility/polarity/chemotaxis
UniProt: P35611
